MNXR120770: reaction in the MetaNetX namespace

Reaction: S-adenosyl-L-homocysteine (MNXM1102167) + a phenolphthiocerol (MNXM164484) + H(+) (MNXM1) = S-adenosyl-L-methionine (MNXM1363767) + a phenolphthiotriol (MNXM164486)
Mass and charge balanced.
Compounds:
- S-adenosyl-L-homocysteine (MNXM1102167; chebi:57856), C14H20N6O5S, charge 0, SMILES NC1=NC=NC2=C1N=CN2[C@@H]1O[C@H](CSCC[C@H]([NH3+])C(=O)[O-])[C@@H](O)[C@H]1O
- a phenolphthiocerol (MNXM164484; metacycM:Phenolphthiocerols), C31H55O4*2, charge 0, SMILES [*]C[C@@H](OC)[C@@H](C)CCCC[C@@H](O)C[C@H](O)CCCCCCCCCCCCC[*]C1=CC=C(O)C=C1
- H(+) (MNXM1; mnx:PROTON), H, charge 1, SMILES [H+]
- S-adenosyl-L-methionine (MNXM1363767; chebi:59789), C15H23N6O5S, charge 1, SMILES C[S+](CC[C@H]([NH3+])C(=O)[O-])C[C@H]1O[C@@H](N2C=NC3=C2N=CN=C3N)[C@H](O)[C@@H]1O
- a phenolphthiotriol (MNXM164486; metacycM:Phenolphthiotriol), C30H53O4*2, charge 0, SMILES [*]C[C@@H](O)[C@@H](C)CCCC[C@@H](O)C[C@H](O)CCCCCCCCCCCCC[*]C1=CC=C(O)C=C1
EC numbers: 2.1.1.M12

The same reaction in each source database:
- MetaCyc RXN-17241: S-adenosyl-L-methionine + a phenolphthiotriol => S-adenosyl-L-homocysteine + a phenolphthiocerol + H+
